PRKDC: innate immunity interactions
Curated in InnateDB. Organism: Homo sapiens.

- CIB1 interacts with PRKDC (physical association). affinity chromatography technology, PMID 15190070; coimmunoprecipitation, epithelial cell, large cell lung cancer cell line, PMID 15190070
- Complex of 3 interactors (physical association). coimmunoprecipitation, epithelial cell, cervical cancer cell line, PMID 24098118
- EED interacts with PRKDC (physical association). anti bait coimmunoprecipitation, epithelial cell, prostate gland, PMID 24457600; affinity chromatography technology, PMID 24457600
- MECOM interacts with PRKDC (physical association). anti bait coimmunoprecipitation, epithelial cell, ovary adenocarcinoma cell line, PMID 23858473
- PRKDC interacts with CDK2 (physical association). coimmunoprecipitation, embryonic stem cell line, PMID 21319273; affinity chromatography technology, PMID 21319273